MNXR155235: Hydrolysis of Cholesterol Ester by Cholesterol Esterase

Reaction: Cholesterol ester (from FULLR2) + H2O = cholesterol + Rtotal c
Not balanced or not checked.
Compounds:
- Cholesterol ester (from FULLR2) (MNXM10930; biggM:xolest2_hs), C28H45O2*, charge 0, SMILES [*]C(=O)O[C@H]1CC[C@@]2(C)C(=CC[C@H]3[C@@H]4CC[C@H]([C@H](C)CCCC(C)C)[C@@]4(C)CC[C@@H]32)C1
- H2O (WATER; mnx:WATER), H2O, charge 0, SMILES [H]O[H]
- cholesterol (MNXM726122; chebi:16113), C27H46O, charge 0, SMILES CC(C)CCC[C@@H](C)[C@H]1CC[C@H]2[C@@H]3CC=C4C[C@@H](O)CC[C@]4(C)[C@H]3CC[C@]12C
- Rtotal c (MNXM739608; biggM:Rtotal), CO2*, charge -1, SMILES [*]C(=O)[O-]

The same reaction in each source database:
- BiGG CHOLESTle_1 (Hydrolysis of Cholesterol Ester by Cholesterol Esterase): H+ + Rtotal c + Chsterol c = H2O H2O + Cholesterol ester (from FULLR2)
